Pathway figure: Protometabolic nature of prebiotic chemistry
Paper: The protometabolic nature of prebiotic chemistry. Noemí Nogal, et al. Chem Soc Rev. 2023 Oct 30;52(21):7359-7388. PMC10614573, S4
Text mining of the figure suggests these Homo sapiens genes: ADHFE1, PAEP, PREP, PTPN22, C3, KCNK1, CASP1, CES2

Caption: (A) A subset of reaction pathways that account for the majority of the formose observed behaviour. The Breslow's autocatalytic cycle is at the centre, and serves as a continuous source of small sugars (mostly two- and three-carbon ones), while various dominant formaldehyde chain-growth reaction pathways arise from the cycle components. Only key compounds, such as those constituting the Breslow cycle, dihydroxyacetone (3) and fructose (7), have been numbered. Adapted with permission from ref. . Copyright 2022 Nature Publishing Group. (B) Alternative route to biological sugars, analogous to that of gluconeogenesis, that could be subject to occur through non-enzymatic reactions. From glucose-6-phosphate, it would be possible to generated ribose-5-phosphate through an analogous version of the pentose phosphate pathway (not shown). Compounds G3P, DMAP, F1,6BP and F6P in panel B are phosphorylated versions of compounds 2, 3 and 7 in panel A. Adapted with permission from ref. . Copyright 2020 American Chemical Society.
